MNXR154382: R 3 Hydroxyacid Acyl CoA Synthetase C101

Reaction: 3 Hydroxy 4Z decenoyl CoA (MNXM1092429) + diphosphate (MNXM11) + AMP (MNXM728294) = 3 Hydroxy 4Z decenic acid (MNXM1092430) + ATP (MNXM3) + CoA (MNXM727276)
Not balanced or not checked.
Compounds:
- 3 Hydroxy 4Z decenoyl CoA (MNXM1092429; biggM:R3hdec4coa)
- diphosphate (MNXM11; chebi:33019), HO7P2, charge -3, SMILES [H]OP(=O)([O-])OP(=O)([O-])[O-]
- AMP (MNXM728294; chebi:456215), C10H12N5O7P, charge -2, SMILES NC1=NC=NC2=C1N=CN2[C@@H]1O[C@H](COP(=O)([O-])[O-])[C@@H](O)[C@H]1O
- 3 Hydroxy 4Z decenic acid (MNXM1092430; biggM:R3hdec4e)
- ATP (MNXM3; chebi:30616), C10H12N5O13P3, charge -4, SMILES NC1=NC=NC2=C1N=CN2[C@@H]1O[C@H](COP(=O)([O-])OP(=O)([O-])OP(=O)([O-])[O-])[C@@H](O)[C@H]1O
- CoA (MNXM727276; chebi:57287), C21H32N7O16P3S, charge -4, SMILES CC(C)(COP(=O)([O-])OP(=O)([O-])OC[C@H]1O[C@@H](N2C=NC3=C2N=CN=C3N)[C@H](O)[C@@H]1OP(=O)([O-])[O-])[C@@H](O)C(=O)NCCC(=O)NCCS

The same reaction in each source database:
- BiGG ACSPHAC101 (R 3 Hydroxyacid Acyl CoA Synthetase C101): AMP C10H12N5O7P + Diphosphate + 3 Hydroxy 4Z decenoyl CoA = ATP C10H12N5O13P3 + Coenzyme A + 3 Hydroxy 4Z decenic acid
